Pathway: 2-deoxy-D-ribose 1-phosphate degradation
Organism: Escherichia coli O9:H4 (strain HS)

Class: Carbohydrate degradation

Sub-pathway: D-glyceraldehyde 3-phosphate and acetaldehyde from 2-deoxy-alpha-D-ribose 1-phosphate
Step 1 of 2: Phosphopentomutase, gene deoB (EcHS_A4618), UniProt A8A8B2, EC 5.4.2.7
  2-deoxy-alpha-D-ribose 1-phosphate = 2-deoxy-D-ribose 5-phosphate [RHEA:27658]
  alpha-D-ribose 1-phosphate = D-ribose 5-phosphate [RHEA:18793]
  Cofactors: Mn(2+)
  Location: Cytoplasm
  Evidence for the pathway: by sequence model
Step 2 of 2: Deoxyribose-phosphate aldolase, gene deoC (EcHS_A4616), UniProt A8A8B0, EC 4.1.2.4
  2-deoxy-D-ribose 5-phosphate = D-glyceraldehyde 3-phosphate + acetaldehyde [RHEA:12821]
  Location: Cytoplasm
  Function: Catalyzes a reversible aldol reaction between acetaldehyde and D-glyceraldehyde 3-phosphate to generate 2-deoxy-D-ribose 5-phosphate.
  Evidence for the pathway: by sequence model
